Organism: Mus musculus
Source: iPTMnet
Note: the organism is that of the substrates

Substrates (phosphorylation sites) (7):
- Tcf3 (transcription factor 3): T353 (SIGNOR); PMID 14592976
- Raf1 (Raf1 proto-oncogene, serine/threonine kinase): S289 (SIGNOR); S296 (SIGNOR); PMID 15664191
- Rcan1 (regulator of calcineurin 1): S112 (SIGNOR); PMID 12063245
- Gsk3b (glycogen synthase kinase 3 beta): S9 (SIGNOR); PMID 28646232
- Map2k1 (mitogen-activated protein kinase kinase 1): T286 (RLIMS-P); PMID 25971971
- Tsc2 (TSC complex subunit 2): S540 (SIGNOR); S664 (SIGNOR); PMID 15851026
- Etv6 (ets variant 6): S215 (SIGNOR); S251 (SIGNOR); PMID 15060146

Enzyme: Mapk3
